Taz1p (UniProt N1NWI7) (part 17 of 35)

Organism: Saccharomyces cerevisiae S288C

Reactions:
2-MLCL(16:0/16:0/16:0/0:0) => CL(14:1(9Z)/15:0/15:1(11Z)/28:1(11Z))
2-MLCL(16:0/16:0/16:0/0:0) => CL(14:1(9Z)/15:0/15:1(11Z)/28:1(9Z))
2-MLCL(15:0/15:1(9Z)/16:0/0:0) => CL(14:1(9Z)/15:0/15:1(9Z)/16:0)
2-MLCL(14:1(9Z)/15:0/15:1(9Z)/0:0) => CL(14:1(9Z)/15:0/15:1(9Z)/16:1(11Z))
2-MLCL(15:0/15:1(9Z)/16:1(9Z)/0:0) => CL(14:1(9Z)/15:0/15:1(9Z)/16:1(9Z))
2-MLCL(14:1(9Z)/15:0/15:1(9Z)/0:0) => CL(14:1(9Z)/15:0/15:1(9Z)/18:0)
2-MLCL(14:1(9Z)/15:0/15:1(9Z)/0:0) => CL(14:1(9Z)/15:0/15:1(9Z)/18:1(11Z))
2-MLCL(14:1(9Z)/15:0/15:1(9Z)/0:0) => CL(14:1(9Z)/15:0/15:1(9Z)/18:1(9Z))
2-MLCL(14:1(9Z)/15:0/15:1(9Z)/0:0) => CL(14:1(9Z)/15:0/15:1(9Z)/20:0)
2-MLCL(14:1(9Z)/15:0/15:1(9Z)/0:0) => CL(14:1(9Z)/15:0/15:1(9Z)/20:1(11Z))
2-MLCL(14:1(9Z)/15:0/15:1(9Z)/0:0) => CL(14:1(9Z)/15:0/15:1(9Z)/20:1(13Z))
2-MLCL(14:1(9Z)/15:0/15:1(9Z)/0:0) => CL(14:1(9Z)/15:0/15:1(9Z)/22:0)
2-MLCL(14:1(9Z)/15:0/15:1(9Z)/0:0) => CL(14:1(9Z)/15:0/15:1(9Z)/22:1(11Z))
2-MLCL(14:1(9Z)/15:0/15:1(9Z)/0:0) => CL(14:1(9Z)/15:0/15:1(9Z)/22:1(9Z))
2-MLCL(14:1(9Z)/15:0/15:1(9Z)/0:0) => CL(14:1(9Z)/15:0/15:1(9Z)/24:0)
2-MLCL(14:1(9Z)/15:0/15:1(9Z)/0:0) => CL(14:1(9Z)/15:0/15:1(9Z)/24:1(11Z))
2-MLCL(14:1(9Z)/15:0/15:1(9Z)/0:0) => CL(14:1(9Z)/15:0/15:1(9Z)/24:1(9Z))
2-MLCL(14:1(9Z)/15:0/15:1(9Z)/0:0) => CL(14:1(9Z)/15:0/15:1(9Z)/26:0)
2-MLCL(14:1(9Z)/15:0/15:1(9Z)/0:0) => CL(14:1(9Z)/15:0/15:1(9Z)/26:1(11Z))
2-MLCL(14:1(9Z)/15:0/15:1(9Z)/0:0) => CL(14:1(9Z)/15:0/15:1(9Z)/26:1(9Z))
2-MLCL(14:1(9Z)/15:0/15:1(9Z)/0:0) => CL(14:1(9Z)/15:0/15:1(9Z)/28:0)
2-MLCL(14:1(9Z)/15:0/15:1(9Z)/0:0) => CL(14:1(9Z)/15:0/15:1(9Z)/28:1(11Z))
2-MLCL(14:1(9Z)/15:0/15:1(9Z)/0:0) => CL(14:1(9Z)/15:0/15:1(9Z)/28:1(9Z))
2-MLCL(14:1(9Z)/15:0/16:0/0:0) => CL(14:1(9Z)/15:0/16:0/23:1(11Z))
2-MLCL(14:1(9Z)/15:0/16:0/0:0) => CL(14:1(9Z)/15:0/16:0/23:1(9Z))
2-MLCL(15:0/16:0/25:0/0:0) => CL(14:1(9Z)/15:0/16:0/25:0)
2-MLCL(14:1(9Z)/15:0/16:0/0:0) => CL(14:1(9Z)/15:0/16:0/25:1(11Z))
2-MLCL(14:1(9Z)/15:0/16:0/0:0) => CL(14:1(9Z)/15:0/16:0/25:1(9Z))
2-MLCL(14:1(9Z)/15:0/16:0/0:0) => CL(14:1(9Z)/15:0/16:0/27:0)
2-MLCL(14:1(9Z)/15:0/16:0/0:0) => CL(14:1(9Z)/15:0/16:0/27:1(11Z))
2-MLCL(14:1(9Z)/15:0/16:0/0:0) => CL(14:1(9Z)/15:0/16:0/27:1(9Z))
2-MLCL(16:0/16:0/16:0/0:0) => CL(14:1(9Z)/15:0/16:1(11Z)/23:1(11Z))
2-MLCL(16:0/16:0/16:0/0:0) => CL(14:1(9Z)/15:0/16:1(11Z)/23:1(9Z))
2-MLCL(16:0/16:0/16:0/0:0) => CL(14:1(9Z)/15:0/16:1(11Z)/25:0)
2-MLCL(16:0/16:0/16:0/0:0) => CL(14:1(9Z)/15:0/16:1(11Z)/25:1(11Z))
2-MLCL(16:0/16:0/16:0/0:0) => CL(14:1(9Z)/15:0/16:1(11Z)/25:1(9Z))
2-MLCL(16:0/16:0/16:0/0:0) => CL(14:1(9Z)/15:0/16:1(11Z)/27:0)
2-MLCL(16:0/16:0/16:0/0:0) => CL(14:1(9Z)/15:0/16:1(11Z)/27:1(11Z))
2-MLCL(16:0/16:0/16:0/0:0) => CL(14:1(9Z)/15:0/16:1(11Z)/27:1(9Z))
2-MLCL(14:1(9Z)/15:0/16:1(9Z)/0:0) => CL(14:1(9Z)/15:0/16:1(9Z)/23:1(11Z))
2-MLCL(14:1(9Z)/15:0/16:1(9Z)/0:0) => CL(14:1(9Z)/15:0/16:1(9Z)/23:1(9Z))
2-MLCL(14:1(9Z)/15:0/16:1(9Z)/0:0) => CL(14:1(9Z)/15:0/16:1(9Z)/25:0)
2-MLCL(14:1(9Z)/15:0/16:1(9Z)/0:0) => CL(14:1(9Z)/15:0/16:1(9Z)/25:1(11Z))
2-MLCL(14:1(9Z)/15:0/16:1(9Z)/0:0) => CL(14:1(9Z)/15:0/16:1(9Z)/25:1(9Z))
2-MLCL(14:1(9Z)/15:0/16:1(9Z)/0:0) => CL(14:1(9Z)/15:0/16:1(9Z)/27:0)
2-MLCL(14:1(9Z)/15:0/16:1(9Z)/0:0) => CL(14:1(9Z)/15:0/16:1(9Z)/27:1(11Z))
2-MLCL(14:1(9Z)/15:0/16:1(9Z)/0:0) => CL(14:1(9Z)/15:0/16:1(9Z)/27:1(9Z))
2-MLCL(16:0/16:0/16:0/0:0) => CL(14:1(9Z)/15:0/18:0/23:1(11Z))
2-MLCL(16:0/16:0/16:0/0:0) => CL(14:1(9Z)/15:0/18:0/23:1(9Z))
2-MLCL(16:0/16:0/16:0/0:0) => CL(14:1(9Z)/15:0/18:0/25:0)
2-MLCL(16:0/16:0/16:0/0:0) => CL(14:1(9Z)/15:0/18:0/25:1(11Z))
2-MLCL(16:0/16:0/16:0/0:0) => CL(14:1(9Z)/15:0/18:0/25:1(9Z))
2-MLCL(16:0/16:0/16:0/0:0) => CL(14:1(9Z)/15:0/18:1(11Z)/23:1(11Z))
2-MLCL(16:0/16:0/16:0/0:0) => CL(14:1(9Z)/15:0/18:1(11Z)/23:1(9Z))
2-MLCL(16:0/16:0/16:0/0:0) => CL(14:1(9Z)/15:0/18:1(11Z)/25:0)
2-MLCL(16:0/16:0/16:0/0:0) => CL(14:1(9Z)/15:0/18:1(11Z)/25:1(11Z))
2-MLCL(16:0/16:0/16:0/0:0) => CL(14:1(9Z)/15:0/18:1(11Z)/25:1(9Z))
2-MLCL(16:0/16:0/16:0/0:0) => CL(14:1(9Z)/15:0/18:1(9Z)/23:1(11Z))
2-MLCL(16:0/16:0/16:0/0:0) => CL(14:1(9Z)/15:0/18:1(9Z)/23:1(9Z))
2-MLCL(16:0/16:0/16:0/0:0) => CL(14:1(9Z)/15:0/18:1(9Z)/25:0)
2-MLCL(16:0/16:0/16:0/0:0) => CL(14:1(9Z)/15:0/18:1(9Z)/25:1(11Z))
2-MLCL(16:0/16:0/16:0/0:0) => CL(14:1(9Z)/15:0/18:1(9Z)/25:1(9Z))
2-MLCL(16:0/16:0/16:0/0:0) => CL(14:1(9Z)/15:0/20:0/23:1(11Z))
2-MLCL(16:0/16:0/16:0/0:0) => CL(14:1(9Z)/15:0/20:0/23:1(9Z))
2-MLCL(16:0/16:0/16:0/0:0) => CL(14:1(9Z)/15:0/20:1(11Z)/23:1(11Z))
2-MLCL(16:0/16:0/16:0/0:0) => CL(14:1(9Z)/15:0/20:1(11Z)/23:1(9Z))
2-MLCL(16:0/16:0/16:0/0:0) => CL(14:1(9Z)/15:0/20:1(13Z)/23:1(11Z))
2-MLCL(16:0/16:0/16:0/0:0) => CL(14:1(9Z)/15:0/20:1(13Z)/23:1(9Z))
2-MLCL(16:0/16:0/16:0/0:0) => CL(14:1(9Z)/15:1(11Z)/15:1(11Z)/16:0)
2-MLCL(16:0/16:0/16:0/0:0) => CL(14:1(9Z)/15:1(11Z)/15:1(11Z)/16:1(11Z))
2-MLCL(16:0/16:0/16:0/0:0) => CL(14:1(9Z)/15:1(11Z)/15:1(11Z)/16:1(9Z))
2-MLCL(16:0/16:0/16:0/0:0) => CL(14:1(9Z)/15:1(11Z)/15:1(11Z)/18:0)
2-MLCL(16:0/16:0/16:0/0:0) => CL(14:1(9Z)/15:1(11Z)/15:1(11Z)/18:1(11Z))
2-MLCL(16:0/16:0/16:0/0:0) => CL(14:1(9Z)/15:1(11Z)/15:1(11Z)/18:1(9Z))
2-MLCL(16:0/16:0/16:0/0:0) => CL(14:1(9Z)/15:1(11Z)/15:1(11Z)/20:0)
2-MLCL(16:0/16:0/16:0/0:0) => CL(14:1(9Z)/15:1(11Z)/15:1(11Z)/20:1(11Z))
2-MLCL(16:0/16:0/16:0/0:0) => CL(14:1(9Z)/15:1(11Z)/15:1(11Z)/20:1(13Z))
2-MLCL(16:0/16:0/16:0/0:0) => CL(14:1(9Z)/15:1(11Z)/15:1(11Z)/22:0)
2-MLCL(16:0/16:0/16:0/0:0) => CL(14:1(9Z)/15:1(11Z)/15:1(11Z)/22:1(11Z))
2-MLCL(16:0/16:0/16:0/0:0) => CL(14:1(9Z)/15:1(11Z)/15:1(11Z)/22:1(9Z))
2-MLCL(16:0/16:0/16:0/0:0) => CL(14:1(9Z)/15:1(11Z)/15:1(11Z)/24:0)
2-MLCL(16:0/16:0/16:0/0:0) => CL(14:1(9Z)/15:1(11Z)/15:1(11Z)/24:1(11Z))
2-MLCL(16:0/16:0/16:0/0:0) => CL(14:1(9Z)/15:1(11Z)/15:1(11Z)/24:1(9Z))
2-MLCL(16:0/16:0/16:0/0:0) => CL(14:1(9Z)/15:1(11Z)/15:1(11Z)/26:0)
2-MLCL(16:0/16:0/16:0/0:0) => CL(14:1(9Z)/15:1(11Z)/15:1(11Z)/26:1(11Z))
2-MLCL(16:0/16:0/16:0/0:0) => CL(14:1(9Z)/15:1(11Z)/15:1(11Z)/26:1(9Z))
2-MLCL(16:0/16:0/16:0/0:0) => CL(14:1(9Z)/15:1(11Z)/15:1(11Z)/28:0)
2-MLCL(16:0/16:0/16:0/0:0) => CL(14:1(9Z)/15:1(11Z)/15:1(11Z)/28:1(11Z))
2-MLCL(16:0/16:0/16:0/0:0) => CL(14:1(9Z)/15:1(11Z)/15:1(11Z)/28:1(9Z))
2-MLCL(16:0/16:0/16:0/0:0) => CL(14:1(9Z)/15:1(11Z)/15:1(9Z)/16:0)
2-MLCL(16:0/16:0/16:0/0:0) => CL(14:1(9Z)/15:1(11Z)/15:1(9Z)/16:1(11Z))
2-MLCL(16:0/16:0/16:0/0:0) => CL(14:1(9Z)/15:1(11Z)/15:1(9Z)/16:1(9Z))
2-MLCL(16:0/16:0/16:0/0:0) => CL(14:1(9Z)/15:1(11Z)/15:1(9Z)/18:0)
2-MLCL(16:0/16:0/16:0/0:0) => CL(14:1(9Z)/15:1(11Z)/15:1(9Z)/18:1(11Z))
2-MLCL(16:0/16:0/16:0/0:0) => CL(14:1(9Z)/15:1(11Z)/15:1(9Z)/18:1(9Z))
2-MLCL(16:0/16:0/16:0/0:0) => CL(14:1(9Z)/15:1(11Z)/15:1(9Z)/20:0)
2-MLCL(16:0/16:0/16:0/0:0) => CL(14:1(9Z)/15:1(11Z)/15:1(9Z)/20:1(11Z))
2-MLCL(16:0/16:0/16:0/0:0) => CL(14:1(9Z)/15:1(11Z)/15:1(9Z)/20:1(13Z))
2-MLCL(16:0/16:0/16:0/0:0) => CL(14:1(9Z)/15:1(11Z)/15:1(9Z)/22:0)
2-MLCL(16:0/16:0/16:0/0:0) => CL(14:1(9Z)/15:1(11Z)/15:1(9Z)/22:1(11Z))
2-MLCL(16:0/16:0/16:0/0:0) => CL(14:1(9Z)/15:1(11Z)/15:1(9Z)/22:1(9Z))
2-MLCL(16:0/16:0/16:0/0:0) => CL(14:1(9Z)/15:1(11Z)/15:1(9Z)/24:0)
2-MLCL(16:0/16:0/16:0/0:0) => CL(14:1(9Z)/15:1(11Z)/15:1(9Z)/24:1(11Z))
2-MLCL(16:0/16:0/16:0/0:0) => CL(14:1(9Z)/15:1(11Z)/15:1(9Z)/24:1(9Z))
2-MLCL(16:0/16:0/16:0/0:0) => CL(14:1(9Z)/15:1(11Z)/15:1(9Z)/26:0)
2-MLCL(16:0/16:0/16:0/0:0) => CL(14:1(9Z)/15:1(11Z)/15:1(9Z)/26:1(11Z))
2-MLCL(16:0/16:0/16:0/0:0) => CL(14:1(9Z)/15:1(11Z)/15:1(9Z)/26:1(9Z))
2-MLCL(16:0/16:0/16:0/0:0) => CL(14:1(9Z)/15:1(11Z)/15:1(9Z)/28:0)
2-MLCL(16:0/16:0/16:0/0:0) => CL(14:1(9Z)/15:1(11Z)/15:1(9Z)/28:1(11Z))
2-MLCL(16:0/16:0/16:0/0:0) => CL(14:1(9Z)/15:1(11Z)/15:1(9Z)/28:1(9Z))
2-MLCL(16:0/16:0/16:0/0:0) => CL(14:1(9Z)/15:1(11Z)/16:0/23:1(11Z))
2-MLCL(16:0/16:0/16:0/0:0) => CL(14:1(9Z)/15:1(11Z)/16:0/23:1(9Z))
2-MLCL(16:0/16:0/16:0/0:0) => CL(14:1(9Z)/15:1(11Z)/16:0/25:0)
2-MLCL(16:0/16:0/16:0/0:0) => CL(14:1(9Z)/15:1(11Z)/16:0/25:1(11Z))
2-MLCL(16:0/16:0/16:0/0:0) => CL(14:1(9Z)/15:1(11Z)/16:0/25:1(9Z))
2-MLCL(16:0/16:0/16:0/0:0) => CL(14:1(9Z)/15:1(11Z)/16:0/27:0)
2-MLCL(16:0/16:0/16:0/0:0) => CL(14:1(9Z)/15:1(11Z)/16:0/27:1(11Z))
2-MLCL(16:0/16:0/16:0/0:0) => CL(14:1(9Z)/15:1(11Z)/16:0/27:1(9Z))
2-MLCL(16:0/16:0/16:0/0:0) => CL(14:1(9Z)/15:1(11Z)/16:1(11Z)/23:1(11Z))
2-MLCL(16:0/16:0/16:0/0:0) => CL(14:1(9Z)/15:1(11Z)/16:1(11Z)/23:1(9Z))
2-MLCL(16:0/16:0/16:0/0:0) => CL(14:1(9Z)/15:1(11Z)/16:1(11Z)/25:0)
2-MLCL(16:0/16:0/16:0/0:0) => CL(14:1(9Z)/15:1(11Z)/16:1(11Z)/25:1(11Z))
2-MLCL(16:0/16:0/16:0/0:0) => CL(14:1(9Z)/15:1(11Z)/16:1(11Z)/25:1(9Z))
2-MLCL(16:0/16:0/16:0/0:0) => CL(14:1(9Z)/15:1(11Z)/16:1(11Z)/27:0)
2-MLCL(16:0/16:0/16:0/0:0) => CL(14:1(9Z)/15:1(11Z)/16:1(11Z)/27:1(11Z))
2-MLCL(16:0/16:0/16:0/0:0) => CL(14:1(9Z)/15:1(11Z)/16:1(11Z)/27:1(9Z))
2-MLCL(16:0/16:0/16:0/0:0) => CL(14:1(9Z)/15:1(11Z)/16:1(9Z)/23:1(11Z))
2-MLCL(16:0/16:0/16:0/0:0) => CL(14:1(9Z)/15:1(11Z)/16:1(9Z)/23:1(9Z))
2-MLCL(16:0/16:0/16:0/0:0) => CL(14:1(9Z)/15:1(11Z)/16:1(9Z)/25:0)
2-MLCL(16:0/16:0/16:0/0:0) => CL(14:1(9Z)/15:1(11Z)/16:1(9Z)/25:1(11Z))
2-MLCL(16:0/16:0/16:0/0:0) => CL(14:1(9Z)/15:1(11Z)/16:1(9Z)/25:1(9Z))
2-MLCL(16:0/16:0/16:0/0:0) => CL(14:1(9Z)/15:1(11Z)/16:1(9Z)/27:0)
2-MLCL(16:0/16:0/16:0/0:0) => CL(14:1(9Z)/15:1(11Z)/16:1(9Z)/27:1(11Z))
2-MLCL(16:0/16:0/16:0/0:0) => CL(14:1(9Z)/15:1(11Z)/16:1(9Z)/27:1(9Z))
2-MLCL(16:0/16:0/16:0/0:0) => CL(14:1(9Z)/15:1(11Z)/18:0/23:1(11Z))
2-MLCL(16:0/16:0/16:0/0:0) => CL(14:1(9Z)/15:1(11Z)/18:0/23:1(9Z))
2-MLCL(16:0/16:0/16:0/0:0) => CL(14:1(9Z)/15:1(11Z)/18:0/25:0)
2-MLCL(16:0/16:0/16:0/0:0) => CL(14:1(9Z)/15:1(11Z)/18:0/25:1(11Z))
2-MLCL(16:0/16:0/16:0/0:0) => CL(14:1(9Z)/15:1(11Z)/18:0/25:1(9Z))
2-MLCL(16:0/16:0/16:0/0:0) => CL(14:1(9Z)/15:1(11Z)/18:1(11Z)/23:1(11Z))
2-MLCL(16:0/16:0/16:0/0:0) => CL(14:1(9Z)/15:1(11Z)/18:1(11Z)/23:1(9Z))
2-MLCL(16:0/16:0/16:0/0:0) => CL(14:1(9Z)/15:1(11Z)/18:1(11Z)/25:0)
2-MLCL(16:0/16:0/16:0/0:0) => CL(14:1(9Z)/15:1(11Z)/18:1(11Z)/25:1(11Z))
2-MLCL(16:0/16:0/16:0/0:0) => CL(14:1(9Z)/15:1(11Z)/18:1(11Z)/25:1(9Z))
2-MLCL(16:0/16:0/16:0/0:0) => CL(14:1(9Z)/15:1(11Z)/18:1(9Z)/23:1(11Z))
2-MLCL(16:0/16:0/16:0/0:0) => CL(14:1(9Z)/15:1(11Z)/18:1(9Z)/23:1(9Z))
2-MLCL(16:0/16:0/16:0/0:0) => CL(14:1(9Z)/15:1(11Z)/18:1(9Z)/25:0)
2-MLCL(16:0/16:0/16:0/0:0) => CL(14:1(9Z)/15:1(11Z)/18:1(9Z)/25:1(11Z))
2-MLCL(16:0/16:0/16:0/0:0) => CL(14:1(9Z)/15:1(11Z)/18:1(9Z)/25:1(9Z))
2-MLCL(16:0/16:0/16:0/0:0) => CL(14:1(9Z)/15:1(11Z)/20:0/23:1(11Z))
2-MLCL(16:0/16:0/16:0/0:0) => CL(14:1(9Z)/15:1(11Z)/20:0/23:1(9Z))
2-MLCL(16:0/16:0/16:0/0:0) => CL(14:1(9Z)/15:1(11Z)/20:1(11Z)/23:1(11Z))
2-MLCL(16:0/16:0/16:0/0:0) => CL(14:1(9Z)/15:1(11Z)/20:1(11Z)/23:1(9Z))
2-MLCL(16:0/16:0/16:0/0:0) => CL(14:1(9Z)/15:1(11Z)/20:1(13Z)/23:1(11Z))
2-MLCL(16:0/16:0/16:0/0:0) => CL(14:1(9Z)/15:1(11Z)/20:1(13Z)/23:1(9Z))
2-MLCL(16:0/16:0/16:0/0:0) => CL(14:1(9Z)/15:1(9Z)/15:1(11Z)/16:0)
2-MLCL(16:0/16:0/16:0/0:0) => CL(14:1(9Z)/15:1(9Z)/15:1(11Z)/16:1(11Z))
2-MLCL(16:0/16:0/16:0/0:0) => CL(14:1(9Z)/15:1(9Z)/15:1(11Z)/16:1(9Z))
2-MLCL(16:0/16:0/16:0/0:0) => CL(14:1(9Z)/15:1(9Z)/15:1(11Z)/18:0)
2-MLCL(16:0/16:0/16:0/0:0) => CL(14:1(9Z)/15:1(9Z)/15:1(11Z)/18:1(11Z))
2-MLCL(16:0/16:0/16:0/0:0) => CL(14:1(9Z)/15:1(9Z)/15:1(11Z)/18:1(9Z))
2-MLCL(16:0/16:0/16:0/0:0) => CL(14:1(9Z)/15:1(9Z)/15:1(11Z)/20:0)
2-MLCL(16:0/16:0/16:0/0:0) => CL(14:1(9Z)/15:1(9Z)/15:1(11Z)/20:1(11Z))
2-MLCL(16:0/16:0/16:0/0:0) => CL(14:1(9Z)/15:1(9Z)/15:1(11Z)/20:1(13Z))
2-MLCL(16:0/16:0/16:0/0:0) => CL(14:1(9Z)/15:1(9Z)/15:1(11Z)/22:0)
2-MLCL(16:0/16:0/16:0/0:0) => CL(14:1(9Z)/15:1(9Z)/15:1(11Z)/22:1(11Z))
2-MLCL(16:0/16:0/16:0/0:0) => CL(14:1(9Z)/15:1(9Z)/15:1(11Z)/22:1(9Z))
2-MLCL(16:0/16:0/16:0/0:0) => CL(14:1(9Z)/15:1(9Z)/15:1(11Z)/24:0)
2-MLCL(16:0/16:0/16:0/0:0) => CL(14:1(9Z)/15:1(9Z)/15:1(11Z)/24:1(11Z))
2-MLCL(16:0/16:0/16:0/0:0) => CL(14:1(9Z)/15:1(9Z)/15:1(11Z)/24:1(9Z))
2-MLCL(16:0/16:0/16:0/0:0) => CL(14:1(9Z)/15:1(9Z)/15:1(11Z)/26:0)
2-MLCL(16:0/16:0/16:0/0:0) => CL(14:1(9Z)/15:1(9Z)/15:1(11Z)/26:1(11Z))
2-MLCL(16:0/16:0/16:0/0:0) => CL(14:1(9Z)/15:1(9Z)/15:1(11Z)/26:1(9Z))
2-MLCL(16:0/16:0/16:0/0:0) => CL(14:1(9Z)/15:1(9Z)/15:1(11Z)/28:0)
2-MLCL(16:0/16:0/16:0/0:0) => CL(14:1(9Z)/15:1(9Z)/15:1(11Z)/28:1(11Z))
2-MLCL(16:0/16:0/16:0/0:0) => CL(14:1(9Z)/15:1(9Z)/15:1(11Z)/28:1(9Z))
2-MLCL(15:1(9Z)/15:1(9Z)/16:0/0:0) => CL(14:1(9Z)/15:1(9Z)/15:1(9Z)/16:0)
2-MLCL(16:0/16:0/16:0/0:0) => CL(14:1(9Z)/15:1(9Z)/15:1(9Z)/16:1(11Z))
2-MLCL(16:0/16:0/16:0/0:0) => CL(14:1(9Z)/15:1(9Z)/15:1(9Z)/16:1(9Z))
2-MLCL(16:0/16:0/16:0/0:0) => CL(14:1(9Z)/15:1(9Z)/15:1(9Z)/18:0)
2-MLCL(16:0/16:0/16:0/0:0) => CL(14:1(9Z)/15:1(9Z)/15:1(9Z)/18:1(11Z))
2-MLCL(16:0/16:0/16:0/0:0) => CL(14:1(9Z)/15:1(9Z)/15:1(9Z)/18:1(9Z))
2-MLCL(16:0/16:0/16:0/0:0) => CL(14:1(9Z)/15:1(9Z)/15:1(9Z)/20:0)
2-MLCL(16:0/16:0/16:0/0:0) => CL(14:1(9Z)/15:1(9Z)/15:1(9Z)/20:1(11Z))
2-MLCL(16:0/16:0/16:0/0:0) => CL(14:1(9Z)/15:1(9Z)/15:1(9Z)/20:1(13Z))
2-MLCL(16:0/16:0/16:0/0:0) => CL(14:1(9Z)/15:1(9Z)/15:1(9Z)/22:0)
2-MLCL(16:0/16:0/16:0/0:0) => CL(14:1(9Z)/15:1(9Z)/15:1(9Z)/22:1(11Z))
2-MLCL(16:0/16:0/16:0/0:0) => CL(14:1(9Z)/15:1(9Z)/15:1(9Z)/22:1(9Z))
2-MLCL(16:0/16:0/16:0/0:0) => CL(14:1(9Z)/15:1(9Z)/15:1(9Z)/24:0)
2-MLCL(16:0/16:0/16:0/0:0) => CL(14:1(9Z)/15:1(9Z)/15:1(9Z)/24:1(11Z))
2-MLCL(16:0/16:0/16:0/0:0) => CL(14:1(9Z)/15:1(9Z)/15:1(9Z)/24:1(9Z))
2-MLCL(16:0/16:0/16:0/0:0) => CL(14:1(9Z)/15:1(9Z)/15:1(9Z)/26:0)
2-MLCL(16:0/16:0/16:0/0:0) => CL(14:1(9Z)/15:1(9Z)/15:1(9Z)/26:1(11Z))
2-MLCL(16:0/16:0/16:0/0:0) => CL(14:1(9Z)/15:1(9Z)/15:1(9Z)/26:1(9Z))
2-MLCL(16:0/16:0/16:0/0:0) => CL(14:1(9Z)/15:1(9Z)/15:1(9Z)/28:0)
2-MLCL(16:0/16:0/16:0/0:0) => CL(14:1(9Z)/15:1(9Z)/15:1(9Z)/28:1(11Z))
2-MLCL(16:0/16:0/16:0/0:0) => CL(14:1(9Z)/15:1(9Z)/15:1(9Z)/28:1(9Z))
2-MLCL(14:1(9Z)/15:1(9Z)/16:0/0:0) => CL(14:1(9Z)/15:1(9Z)/16:0/23:1(11Z))
2-MLCL(14:1(9Z)/15:1(9Z)/16:0/0:0) => CL(14:1(9Z)/15:1(9Z)/16:0/23:1(9Z))
2-MLCL(14:1(9Z)/15:1(9Z)/16:0/0:0) => CL(14:1(9Z)/15:1(9Z)/16:0/25:0)
2-MLCL(14:1(9Z)/15:1(9Z)/16:0/0:0) => CL(14:1(9Z)/15:1(9Z)/16:0/25:1(11Z))
2-MLCL(14:1(9Z)/15:1(9Z)/16:0/0:0) => CL(14:1(9Z)/15:1(9Z)/16:0/25:1(9Z))
2-MLCL(14:1(9Z)/15:1(9Z)/16:0/0:0) => CL(14:1(9Z)/15:1(9Z)/16:0/27:0)
2-MLCL(14:1(9Z)/15:1(9Z)/16:0/0:0) => CL(14:1(9Z)/15:1(9Z)/16:0/27:1(11Z))
2-MLCL(14:1(9Z)/15:1(9Z)/16:0/0:0) => CL(14:1(9Z)/15:1(9Z)/16:0/27:1(9Z))
2-MLCL(16:0/16:0/16:0/0:0) => CL(14:1(9Z)/15:1(9Z)/16:1(11Z)/23:1(11Z))
2-MLCL(16:0/16:0/16:0/0:0) => CL(14:1(9Z)/15:1(9Z)/16:1(11Z)/23:1(9Z))
2-MLCL(16:0/16:0/16:0/0:0) => CL(14:1(9Z)/15:1(9Z)/16:1(11Z)/25:0)
2-MLCL(16:0/16:0/16:0/0:0) => CL(14:1(9Z)/15:1(9Z)/16:1(11Z)/25:1(11Z))
2-MLCL(16:0/16:0/16:0/0:0) => CL(14:1(9Z)/15:1(9Z)/16:1(11Z)/25:1(9Z))
2-MLCL(16:0/16:0/16:0/0:0) => CL(14:1(9Z)/15:1(9Z)/16:1(11Z)/27:0)
2-MLCL(16:0/16:0/16:0/0:0) => CL(14:1(9Z)/15:1(9Z)/16:1(11Z)/27:1(11Z))
2-MLCL(16:0/16:0/16:0/0:0) => CL(14:1(9Z)/15:1(9Z)/16:1(11Z)/27:1(9Z))
2-MLCL(14:1(9Z)/15:1(9Z)/16:1(9Z)/0:0) => CL(14:1(9Z)/15:1(9Z)/16:1(9Z)/23:1(11Z))
2-MLCL(14:1(9Z)/15:1(9Z)/16:1(9Z)/0:0) => CL(14:1(9Z)/15:1(9Z)/16:1(9Z)/23:1(9Z))
2-MLCL(14:1(9Z)/15:1(9Z)/16:1(9Z)/0:0) => CL(14:1(9Z)/15:1(9Z)/16:1(9Z)/25:0)
2-MLCL(14:1(9Z)/15:1(9Z)/16:1(9Z)/0:0) => CL(14:1(9Z)/15:1(9Z)/16:1(9Z)/25:1(11Z))
2-MLCL(14:1(9Z)/15:1(9Z)/16:1(9Z)/0:0) => CL(14:1(9Z)/15:1(9Z)/16:1(9Z)/25:1(9Z))
2-MLCL(14:1(9Z)/15:1(9Z)/16:1(9Z)/0:0) => CL(14:1(9Z)/15:1(9Z)/16:1(9Z)/27:0)
2-MLCL(14:1(9Z)/15:1(9Z)/16:1(9Z)/0:0) => CL(14:1(9Z)/15:1(9Z)/16:1(9Z)/27:1(11Z))
2-MLCL(14:1(9Z)/15:1(9Z)/16:1(9Z)/0:0) => CL(14:1(9Z)/15:1(9Z)/16:1(9Z)/27:1(9Z))
2-MLCL(16:0/16:0/16:0/0:0) => CL(14:1(9Z)/15:1(9Z)/18:0/23:1(11Z))
2-MLCL(16:0/16:0/16:0/0:0) => CL(14:1(9Z)/15:1(9Z)/18:0/23:1(9Z))
2-MLCL(16:0/16:0/16:0/0:0) => CL(14:1(9Z)/15:1(9Z)/18:0/25:0)
2-MLCL(16:0/16:0/16:0/0:0) => CL(14:1(9Z)/15:1(9Z)/18:0/25:1(11Z))
2-MLCL(16:0/16:0/16:0/0:0) => CL(14:1(9Z)/15:1(9Z)/18:0/25:1(9Z))
2-MLCL(16:0/16:0/16:0/0:0) => CL(14:1(9Z)/15:1(9Z)/18:1(11Z)/23:1(11Z))
2-MLCL(16:0/16:0/16:0/0:0) => CL(14:1(9Z)/15:1(9Z)/18:1(11Z)/23:1(9Z))
2-MLCL(16:0/16:0/16:0/0:0) => CL(14:1(9Z)/15:1(9Z)/18:1(11Z)/25:0)
2-MLCL(16:0/16:0/16:0/0:0) => CL(14:1(9Z)/15:1(9Z)/18:1(11Z)/25:1(11Z))
2-MLCL(16:0/16:0/16:0/0:0) => CL(14:1(9Z)/15:1(9Z)/18:1(11Z)/25:1(9Z))
2-MLCL(16:0/16:0/16:0/0:0) => CL(14:1(9Z)/15:1(9Z)/18:1(9Z)/23:1(11Z))
2-MLCL(16:0/16:0/16:0/0:0) => CL(14:1(9Z)/15:1(9Z)/18:1(9Z)/23:1(9Z))
2-MLCL(16:0/16:0/16:0/0:0) => CL(14:1(9Z)/15:1(9Z)/18:1(9Z)/25:0)
2-MLCL(16:0/16:0/16:0/0:0) => CL(14:1(9Z)/15:1(9Z)/18:1(9Z)/25:1(11Z))
2-MLCL(16:0/16:0/16:0/0:0) => CL(14:1(9Z)/15:1(9Z)/18:1(9Z)/25:1(9Z))
2-MLCL(16:0/16:0/16:0/0:0) => CL(14:1(9Z)/15:1(9Z)/20:0/23:1(11Z))
2-MLCL(16:0/16:0/16:0/0:0) => CL(14:1(9Z)/15:1(9Z)/20:0/23:1(9Z))
2-MLCL(16:0/16:0/16:0/0:0) => CL(14:1(9Z)/15:1(9Z)/20:1(11Z)/23:1(11Z))
2-MLCL(16:0/16:0/16:0/0:0) => CL(14:1(9Z)/15:1(9Z)/20:1(11Z)/23:1(9Z))
2-MLCL(16:0/16:0/16:0/0:0) => CL(14:1(9Z)/15:1(9Z)/20:1(13Z)/23:1(11Z))
2-MLCL(16:0/16:0/16:0/0:0) => CL(14:1(9Z)/15:1(9Z)/20:1(13Z)/23:1(9Z))
2-MLCL(16:0/16:0/16:0/0:0) => CL(14:1(9Z)/16:0/14:1(11Z)/16:0)
2-MLCL(16:0/16:0/16:0/0:0) => CL(14:1(9Z)/16:0/14:1(9Z)/16:0)
2-MLCL(16:0/16:0/16:0/0:0) => CL(14:1(9Z)/16:0/16:0/16:0)
2-MLCL(14:1(9Z)/16:0/16:0/0:0) => CL(14:1(9Z)/16:0/16:0/16:1(11Z))
2-MLCL(14:1(9Z)/16:0/16:0/0:0) => CL(14:1(9Z)/16:0/16:0/16:1(9Z))
2-MLCL(16:0/16:0/18:0/0:0) => CL(14:1(9Z)/16:0/16:0/18:0)
2-MLCL(14:1(9Z)/16:0/16:0/0:0) => CL(14:1(9Z)/16:0/16:0/18:1(11Z))
2-MLCL(14:1(9Z)/16:0/16:0/0:0) => CL(14:1(9Z)/16:0/16:0/18:1(9Z))
2-MLCL(16:0/16:0/20:0/0:0) => CL(14:1(9Z)/16:0/16:0/20:0)
2-MLCL(14:1(9Z)/16:0/16:0/0:0) => CL(14:1(9Z)/16:0/16:0/20:1(11Z))
2-MLCL(14:1(9Z)/16:0/16:0/0:0) => CL(14:1(9Z)/16:0/16:0/20:1(13Z))
2-MLCL(16:0/16:0/22:0/0:0) => CL(14:1(9Z)/16:0/16:0/22:0)
2-MLCL(14:1(9Z)/16:0/16:0/0:0) => CL(14:1(9Z)/16:0/16:0/22:1(11Z))
2-MLCL(14:1(9Z)/16:0/16:0/0:0) => CL(14:1(9Z)/16:0/16:0/22:1(9Z))
2-MLCL(16:0/16:0/24:0/0:0) => CL(14:1(9Z)/16:0/16:0/24:0)
2-MLCL(14:1(9Z)/16:0/16:0/0:0) => CL(14:1(9Z)/16:0/16:0/24:1(11Z))
2-MLCL(14:1(9Z)/16:0/16:0/0:0) => CL(14:1(9Z)/16:0/16:0/24:1(9Z))
2-MLCL(14:1(9Z)/16:0/16:0/0:0) => CL(14:1(9Z)/16:0/16:0/26:0)
2-MLCL(14:1(9Z)/16:0/16:0/0:0) => CL(14:1(9Z)/16:0/16:0/26:1(11Z))
2-MLCL(14:1(9Z)/16:0/16:0/0:0) => CL(14:1(9Z)/16:0/16:0/26:1(9Z))
2-MLCL(16:0/16:0/16:0/0:0) => CL(14:1(9Z)/16:0/16:1(11Z)/16:1(11Z))
2-MLCL(16:0/16:0/16:0/0:0) => CL(14:1(9Z)/16:0/16:1(11Z)/16:1(9Z))
2-MLCL(16:0/16:0/16:0/0:0) => CL(14:1(9Z)/16:0/16:1(11Z)/18:0)
2-MLCL(16:0/16:0/16:0/0:0) => CL(14:1(9Z)/16:0/16:1(11Z)/18:1(11Z))
2-MLCL(16:0/16:0/16:0/0:0) => CL(14:1(9Z)/16:0/16:1(11Z)/18:1(9Z))
2-MLCL(16:0/16:0/16:0/0:0) => CL(14:1(9Z)/16:0/16:1(11Z)/20:0)
2-MLCL(16:0/16:0/16:0/0:0) => CL(14:1(9Z)/16:0/16:1(11Z)/20:1(11Z))
2-MLCL(16:0/16:0/16:0/0:0) => CL(14:1(9Z)/16:0/16:1(11Z)/20:1(13Z))
2-MLCL(16:0/16:0/16:0/0:0) => CL(14:1(9Z)/16:0/16:1(11Z)/22:0)
2-MLCL(16:0/16:0/16:0/0:0) => CL(14:1(9Z)/16:0/16:1(11Z)/22:1(11Z))
2-MLCL(16:0/16:0/16:0/0:0) => CL(14:1(9Z)/16:0/16:1(11Z)/22:1(9Z))
2-MLCL(16:0/16:0/16:0/0:0) => CL(14:1(9Z)/16:0/16:1(11Z)/24:0)
2-MLCL(16:0/16:0/16:0/0:0) => CL(14:1(9Z)/16:0/16:1(11Z)/24:1(11Z))
2-MLCL(16:0/16:0/16:0/0:0) => CL(14:1(9Z)/16:0/16:1(11Z)/24:1(9Z))
2-MLCL(16:0/16:0/16:0/0:0) => CL(14:1(9Z)/16:0/16:1(11Z)/26:0)
2-MLCL(16:0/16:0/16:0/0:0) => CL(14:1(9Z)/16:0/16:1(11Z)/26:1(11Z))
2-MLCL(16:0/16:0/16:0/0:0) => CL(14:1(9Z)/16:0/16:1(11Z)/26:1(9Z))
2-MLCL(14:1(9Z)/16:0/16:1(9Z)/0:0) => CL(14:1(9Z)/16:0/16:1(9Z)/16:1(11Z))
2-MLCL(14:1(9Z)/16:0/16:1(9Z)/0:0) => CL(14:1(9Z)/16:0/16:1(9Z)/16:1(9Z))
2-MLCL(14:1(9Z)/16:0/16:1(9Z)/0:0) => CL(14:1(9Z)/16:0/16:1(9Z)/18:0)
2-MLCL(14:1(9Z)/16:0/16:1(9Z)/0:0) => CL(14:1(9Z)/16:0/16:1(9Z)/18:1(11Z))
2-MLCL(14:1(9Z)/16:0/16:1(9Z)/0:0) => CL(14:1(9Z)/16:0/16:1(9Z)/18:1(9Z))
2-MLCL(14:1(9Z)/16:0/16:1(9Z)/0:0) => CL(14:1(9Z)/16:0/16:1(9Z)/20:0)
2-MLCL(14:1(9Z)/16:0/16:1(9Z)/0:0) => CL(14:1(9Z)/16:0/16:1(9Z)/20:1(11Z))
2-MLCL(14:1(9Z)/16:0/16:1(9Z)/0:0) => CL(14:1(9Z)/16:0/16:1(9Z)/20:1(13Z))
2-MLCL(14:1(9Z)/16:0/16:1(9Z)/0:0) => CL(14:1(9Z)/16:0/16:1(9Z)/22:0)
2-MLCL(14:1(9Z)/16:0/16:1(9Z)/0:0) => CL(14:1(9Z)/16:0/16:1(9Z)/22:1(11Z))
2-MLCL(14:1(9Z)/16:0/16:1(9Z)/0:0) => CL(14:1(9Z)/16:0/16:1(9Z)/22:1(9Z))
2-MLCL(14:1(9Z)/16:0/16:1(9Z)/0:0) => CL(14:1(9Z)/16:0/16:1(9Z)/24:0)
2-MLCL(14:1(9Z)/16:0/16:1(9Z)/0:0) => CL(14:1(9Z)/16:0/16:1(9Z)/24:1(11Z))
2-MLCL(14:1(9Z)/16:0/16:1(9Z)/0:0) => CL(14:1(9Z)/16:0/16:1(9Z)/24:1(9Z))
2-MLCL(14:1(9Z)/16:0/16:1(9Z)/0:0) => CL(14:1(9Z)/16:0/16:1(9Z)/26:0)
2-MLCL(14:1(9Z)/16:0/16:1(9Z)/0:0) => CL(14:1(9Z)/16:0/16:1(9Z)/26:1(11Z))
2-MLCL(14:1(9Z)/16:0/16:1(9Z)/0:0) => CL(14:1(9Z)/16:0/16:1(9Z)/26:1(9Z))
2-MLCL(16:0/18:0/18:0/0:0) => CL(14:1(9Z)/16:0/18:0/18:0)
2-MLCL(16:0/16:0/16:0/0:0) => CL(14:1(9Z)/16:0/18:0/18:1(11Z))
2-MLCL(16:0/16:0/16:0/0:0) => CL(14:1(9Z)/16:0/18:0/18:1(9Z))
2-MLCL(16:0/18:0/20:0/0:0) => CL(14:1(9Z)/16:0/18:0/20:0)
2-MLCL(16:0/16:0/16:0/0:0) => CL(14:1(9Z)/16:0/18:0/20:1(11Z))
2-MLCL(16:0/16:0/16:0/0:0) => CL(14:1(9Z)/16:0/18:0/20:1(13Z))
2-MLCL(16:0/18:0/22:0/0:0) => CL(14:1(9Z)/16:0/18:0/22:0)
2-MLCL(16:0/16:0/16:0/0:0) => CL(14:1(9Z)/16:0/18:0/22:1(11Z))
2-MLCL(16:0/16:0/16:0/0:0) => CL(14:1(9Z)/16:0/18:0/22:1(9Z))
2-MLCL(16:0/16:0/16:0/0:0) => CL(14:1(9Z)/16:0/18:0/24:0)
2-MLCL(16:0/16:0/16:0/0:0) => CL(14:1(9Z)/16:0/18:0/24:1(11Z))
2-MLCL(16:0/16:0/16:0/0:0) => CL(14:1(9Z)/16:0/18:0/24:1(9Z))
2-MLCL(16:0/16:0/16:0/0:0) => CL(14:1(9Z)/16:0/18:1(11Z)/18:1(11Z))
2-MLCL(16:0/16:0/16:0/0:0) => CL(14:1(9Z)/16:0/18:1(11Z)/18:1(9Z))
2-MLCL(16:0/16:0/16:0/0:0) => CL(14:1(9Z)/16:0/18:1(11Z)/20:0)
2-MLCL(16:0/16:0/16:0/0:0) => CL(14:1(9Z)/16:0/18:1(11Z)/20:1(11Z))
2-MLCL(16:0/16:0/16:0/0:0) => CL(14:1(9Z)/16:0/18:1(11Z)/20:1(13Z))
2-MLCL(16:0/16:0/16:0/0:0) => CL(14:1(9Z)/16:0/18:1(11Z)/22:0)
2-MLCL(16:0/16:0/16:0/0:0) => CL(14:1(9Z)/16:0/18:1(11Z)/22:1(11Z))
2-MLCL(16:0/16:0/16:0/0:0) => CL(14:1(9Z)/16:0/18:1(11Z)/22:1(9Z))
2-MLCL(16:0/16:0/16:0/0:0) => CL(14:1(9Z)/16:0/18:1(11Z)/24:0)
2-MLCL(16:0/16:0/16:0/0:0) => CL(14:1(9Z)/16:0/18:1(11Z)/24:1(11Z))
2-MLCL(16:0/16:0/16:0/0:0) => CL(14:1(9Z)/16:0/18:1(11Z)/24:1(9Z))
2-MLCL(16:0/16:0/16:0/0:0) => CL(14:1(9Z)/16:0/18:1(9Z)/18:1(11Z))
2-MLCL(16:0/16:0/16:0/0:0) => CL(14:1(9Z)/16:0/18:1(9Z)/18:1(9Z))
2-MLCL(16:0/16:0/16:0/0:0) => CL(14:1(9Z)/16:0/18:1(9Z)/20:0)
2-MLCL(16:0/16:0/16:0/0:0) => CL(14:1(9Z)/16:0/18:1(9Z)/20:1(11Z))
2-MLCL(16:0/16:0/16:0/0:0) => CL(14:1(9Z)/16:0/18:1(9Z)/20:1(13Z))
2-MLCL(16:0/16:0/16:0/0:0) => CL(14:1(9Z)/16:0/18:1(9Z)/22:0)
2-MLCL(16:0/16:0/16:0/0:0) => CL(14:1(9Z)/16:0/18:1(9Z)/22:1(11Z))
2-MLCL(16:0/16:0/16:0/0:0) => CL(14:1(9Z)/16:1(11Z)/16:1(11Z)/16:1(9Z))
2-MLCL(16:0/16:0/16:0/0:0) => CL(14:1(9Z)/16:1(11Z)/16:1(11Z)/18:0)
2-MLCL(16:0/16:0/16:0/0:0) => CL(14:1(9Z)/16:1(11Z)/16:1(11Z)/18:1(11Z))
2-MLCL(16:0/16:0/16:0/0:0) => CL(14:1(9Z)/16:1(11Z)/16:1(11Z)/18:1(9Z))
2-MLCL(16:0/16:0/16:0/0:0) => CL(14:1(9Z)/16:1(11Z)/16:1(11Z)/20:0)
2-MLCL(16:0/16:0/16:0/0:0) => CL(14:1(9Z)/16:1(11Z)/16:1(11Z)/20:1(11Z))
2-MLCL(16:0/16:0/16:0/0:0) => CL(14:1(9Z)/16:1(11Z)/16:1(11Z)/20:1(13Z))
2-MLCL(16:0/16:0/16:0/0:0) => CL(14:1(9Z)/16:1(11Z)/16:1(11Z)/22:0)
2-MLCL(16:0/16:0/16:0/0:0) => CL(14:1(9Z)/16:1(11Z)/16:1(11Z)/22:1(11Z))
2-MLCL(16:0/16:0/16:0/0:0) => CL(14:1(9Z)/16:1(11Z)/16:1(11Z)/22:1(9Z))
2-MLCL(16:0/16:0/16:0/0:0) => CL(14:1(9Z)/16:1(11Z)/16:1(11Z)/24:0)
2-MLCL(16:0/16:0/16:0/0:0) => CL(14:1(9Z)/16:1(11Z)/16:1(11Z)/24:1(11Z))
2-MLCL(16:0/16:0/16:0/0:0) => CL(14:1(9Z)/16:1(11Z)/16:1(11Z)/24:1(9Z))
2-MLCL(16:0/16:0/16:0/0:0) => CL(14:1(9Z)/16:1(11Z)/16:1(11Z)/26:0)
2-MLCL(16:0/16:0/16:0/0:0) => CL(14:1(9Z)/16:1(11Z)/16:1(11Z)/26:1(11Z))
2-MLCL(16:0/16:0/16:0/0:0) => CL(14:1(9Z)/16:1(11Z)/16:1(11Z)/26:1(9Z))
2-MLCL(16:0/16:0/16:0/0:0) => CL(14:1(9Z)/16:1(11Z)/16:1(9Z)/16:1(11Z))
2-MLCL(16:0/16:0/16:0/0:0) => CL(14:1(9Z)/16:1(11Z)/16:1(9Z)/16:1(9Z))
2-MLCL(16:0/16:0/16:0/0:0) => CL(14:1(9Z)/16:1(11Z)/16:1(9Z)/18:0)
2-MLCL(16:0/16:0/16:0/0:0) => CL(14:1(9Z)/16:1(11Z)/16:1(9Z)/18:1(11Z))
2-MLCL(16:0/16:0/16:0/0:0) => CL(14:1(9Z)/16:1(11Z)/16:1(9Z)/18:1(9Z))
2-MLCL(16:0/16:0/16:0/0:0) => CL(14:1(9Z)/16:1(11Z)/16:1(9Z)/20:0)